Metabolism of lipids (SBML model, repository systemsomicslab/MSLipidMapper) (part 6 of 6)

Organism: Plasmodium falciparum 3D7
Annotated as: Reactome R-PFA-556833, GO:0006629

This event has been computationally inferred from an event that has been demonstrated in another species.The inference is based on the homology mapping from PANTHER. Briefly, reactions for which all involved PhysicalEntities (in input, output and catalyst) have a mapped orthologue/paralogue (for complexes at least 75% of components must have a mapping) are inferred to the other species. High level events are also inferred for these events to allow for easier navigation.More details and caveats of the event inference in Reactome. For details on PANTHER see also: http://www.pantherdb.org/about.jsp

84. 12R-HpETE is reduced to 12R-HETE by GPX1/2/4: 12R-HpETE [cytosol] + 2 GSH [cytosol] => 12R-HETE [cytosol] + H2O [cytosol] + GSSG [cytosol]
   catalyst: L-selenocysteine-residue-GPX4(?-197) [cytosol]
   Reactome R-PFA-2161959, GO:0004602, EC 1.11.1.9
   This event has been computationally inferred from an event that has been demonstrated in another species.The inference is based on the homology mapping from PANTHER. Briefly, reactions for which all involved PhysicalEntities (in input, output and catalyst) have a mapped orthologue/paralogue (for complexes at least 75% of components must have a mapping) are inferred to the other species. High level events are also inferred for these events to allow for easier navigation.More details and caveats of the event inference in Reactome. For details on PANTHER see also: http://www.pantherdb.org/about.jsp
85. PI(3,4,5)P3 is dephosphorylated to PI(3,4)P2 by INPP5[2] at the plasma membrane: PI(3,4,5)P3 [plasma membrane] + H2O [cytosol] => PI(3,4)P2 [plasma membrane] + Pi [cytosol]
   catalyst: INPP5(2) [cytosol]
   Reactome R-PFA-1675949, GO:0034485, EC 3.1.3.86
   This event has been computationally inferred from an event that has been demonstrated in another species.The inference is based on the homology mapping from PANTHER. Briefly, reactions for which all involved PhysicalEntities (in input, output and catalyst) have a mapped orthologue/paralogue (for complexes at least 75% of components must have a mapping) are inferred to the other species. High level events are also inferred for these events to allow for easier navigation.More details and caveats of the event inference in Reactome. For details on PANTHER see also: http://www.pantherdb.org/about.jsp
86. CDP-Cho and DAG are converted to PC by CHPT1 at the Golgi membrane: DAG [Golgi membrane] + CDP-Cho [cytosol] => CMP [cytosol] + PC [Golgi membrane]
   catalyst: CHPT1:Mg2+/Mn2+ [Golgi membrane]
   Reactome R-PFA-1482973, GO:0004142, EC 2.7.8.2
   This event has been computationally inferred from an event that has been demonstrated in another species.The inference is based on the homology mapping from PANTHER. Briefly, reactions for which all involved PhysicalEntities (in input, output and catalyst) have a mapped orthologue/paralogue (for complexes at least 75% of components must have a mapping) are inferred to the other species. High level events are also inferred for these events to allow for easier navigation.More details and caveats of the event inference in Reactome. For details on PANTHER see also: http://www.pantherdb.org/about.jsp
87. PGH2 is isomerised to PGD2 by HPGDS: PGH2 [cytosol] => PGD2 [cytosol]
   catalyst: HPGDS dimer [cytosol]
   Reactome R-PFA-2161701, GO:0004667, EC 5.3.99.2
   This event has been computationally inferred from an event that has been demonstrated in another species.The inference is based on the homology mapping from PANTHER. Briefly, reactions for which all involved PhysicalEntities (in input, output and catalyst) have a mapped orthologue/paralogue (for complexes at least 75% of components must have a mapping) are inferred to the other species. High level events are also inferred for these events to allow for easier navigation.More details and caveats of the event inference in Reactome. For details on PANTHER see also: http://www.pantherdb.org/about.jsp
88. HSD17B3-like proteins reducde ANDST to TEST: H+ [cytosol] + NADPH [cytosol] + ANDST [cytosol] => TEST [cytosol] + NADP+ [cytosol]
   catalyst: HSD17B3-like Proteins [endoplasmic reticulum membrane]
   Reactome R-PFA-193064, GO:0047045, EC 1.1.1.64
   This event has been computationally inferred from an event that has been demonstrated in another species.The inference is based on the homology mapping from PANTHER. Briefly, reactions for which all involved PhysicalEntities (in input, output and catalyst) have a mapped orthologue/paralogue (for complexes at least 75% of components must have a mapping) are inferred to the other species. High level events are also inferred for these events to allow for easier navigation.More details and caveats of the event inference in Reactome. For details on PANTHER see also: http://www.pantherdb.org/about.jsp
89. SPNS2,MFSD2B transport S1P from cytosol to extracellular region: S1P [cytoplasm] => S1P [extracellular region]
   catalyst: SPNS2,MFSD2B [plasma membrane]
   Reactome R-PFA-9695890, GO:0046624
   This event has been computationally inferred from an event that has been demonstrated in another species.The inference is based on the homology mapping from PANTHER. Briefly, reactions for which all involved PhysicalEntities (in input, output and catalyst) have a mapped orthologue/paralogue (for complexes at least 75% of components must have a mapping) are inferred to the other species. High level events are also inferred for these events to allow for easier navigation.More details and caveats of the event inference in Reactome. For details on PANTHER see also: http://www.pantherdb.org/about.jsp
90. SRD5A3 dehydrogenates TEST to DHTEST: H+ [cytosol] + TEST [cytosol] + NADPH [cytosol] => NADP+ [cytosol] + DHTEST [cytosol]
   catalyst: SRD5A3 [endoplasmic reticulum membrane]
   Reactome R-PFA-9705714, GO:0003865, EC 1.3.99.5
   This event has been computationally inferred from an event that has been demonstrated in another species.The inference is based on the homology mapping from PANTHER. Briefly, reactions for which all involved PhysicalEntities (in input, output and catalyst) have a mapped orthologue/paralogue (for complexes at least 75% of components must have a mapping) are inferred to the other species. High level events are also inferred for these events to allow for easier navigation.More details and caveats of the event inference in Reactome. For details on PANTHER see also: http://www.pantherdb.org/about.jsp
91. Activation of alpha-linolenic acid to alpha-linolenoyl-CoA: CoA-SH [endoplasmic reticulum lumen] + ALA [endoplasmic reticulum lumen] + ATP [endoplasmic reticulum membrane] => PPi [endoplasmic reticulum membrane] + ALA-CoA [endoplasmic reticulum lumen] + adenosine 5'-monophosphate [endoplasmic reticulum membrane]
   catalyst: ACSL1 [endoplasmic reticulum membrane]
   Reactome R-PFA-2046085, GO:0004467, EC 6.2.1.3
   This event has been computationally inferred from an event that has been demonstrated in another species.The inference is based on the homology mapping from PANTHER. Briefly, reactions for which all involved PhysicalEntities (in input, output and catalyst) have a mapped orthologue/paralogue (for complexes at least 75% of components must have a mapping) are inferred to the other species. High level events are also inferred for these events to allow for easier navigation.More details and caveats of the event inference in Reactome. For details on PANTHER see also: http://www.pantherdb.org/about.jsp
92. OSBPs transport 25OH-CHOL from ER membrane to plasma membrane: 25OH-CHOL [endoplasmic reticulum membrane] => 25OH-CHOL [plasma membrane]
   catalyst: OSBPs [cytosol]
   Reactome R-PFA-8867667, GO:0120015
   This event has been computationally inferred from an event that has been demonstrated in another species.The inference is based on the homology mapping from PANTHER. Briefly, reactions for which all involved PhysicalEntities (in input, output and catalyst) have a mapped orthologue/paralogue (for complexes at least 75% of components must have a mapping) are inferred to the other species. High level events are also inferred for these events to allow for easier navigation.More details and caveats of the event inference in Reactome. For details on PANTHER see also: http://www.pantherdb.org/about.jsp
93. PC is exchanged with PI by PITPNB: PI [endoplasmic reticulum membrane] + PC:PITPNB [endoplasmic reticulum membrane] => PC [endoplasmic reticulum membrane] + PI:PITPNB [endoplasmic reticulum membrane]
   catalyst: PC:PITPNB [endoplasmic reticulum membrane]
   Reactome R-PFA-1483219, GO:0120019
   This event has been computationally inferred from an event that has been demonstrated in another species.The inference is based on the homology mapping from PANTHER. Briefly, reactions for which all involved PhysicalEntities (in input, output and catalyst) have a mapped orthologue/paralogue (for complexes at least 75% of components must have a mapping) are inferred to the other species. High level events are also inferred for these events to allow for easier navigation.More details and caveats of the event inference in Reactome. For details on PANTHER see also: http://www.pantherdb.org/about.jsp
94. PCho and CTP are condensed to CDP-Cho by PCYT1 dimer: CTP [cytosol] + PCho [cytosol] => CDP-Cho [cytosol] + PPi [cytosol]
   catalyst: PCYT1 dimer [endoplasmic reticulum membrane]
   Reactome R-PFA-1483081, GO:0004105, EC 2.7.7.15
   This event has been computationally inferred from an event that has been demonstrated in another species.The inference is based on the homology mapping from PANTHER. Briefly, reactions for which all involved PhysicalEntities (in input, output and catalyst) have a mapped orthologue/paralogue (for complexes at least 75% of components must have a mapping) are inferred to the other species. High level events are also inferred for these events to allow for easier navigation.More details and caveats of the event inference in Reactome. For details on PANTHER see also: http://www.pantherdb.org/about.jsp
95. 2-acyl LPG is acylated to PG by LPGAT: acyl-CoA [cytosol] + 2-acyl LPG [endoplasmic reticulum membrane] => CoA-SH [cytosol] + PG [endoplasmic reticulum membrane]
   catalyst: LPGAT [endoplasmic reticulum membrane]
   Reactome R-PFA-1482635, GO:0047144, EC 2.3.1.52
   This event has been computationally inferred from an event that has been demonstrated in another species.The inference is based on the homology mapping from PANTHER. Briefly, reactions for which all involved PhysicalEntities (in input, output and catalyst) have a mapped orthologue/paralogue (for complexes at least 75% of components must have a mapping) are inferred to the other species. High level events are also inferred for these events to allow for easier navigation.More details and caveats of the event inference in Reactome. For details on PANTHER see also: http://www.pantherdb.org/about.jsp
96. SGMS2 transfers phosphocholine onto ceramide: CERA [plasma membrane] + PC [plasma membrane] => DAG [plasma membrane] + SPHM [plasma membrane]
   catalyst: Homologues of 2xPalmC-SGMS2 [plasma membrane]
   Reactome R-PFA-429786, GO:0033188, EC 2.7.8.27
   This event has been computationally inferred from an event that has been demonstrated in another species.The inference is based on the homology mapping from PANTHER. Briefly, reactions for which all involved PhysicalEntities (in input, output and catalyst) have a mapped orthologue/paralogue (for complexes at least 75% of components must have a mapping) are inferred to the other species. High level events are also inferred for these events to allow for easier navigation.More details and caveats of the event inference in Reactome. For details on PANTHER see also: http://www.pantherdb.org/about.jsp
97. PNPLA4 hydrolyzes TAG: H2O [cytosol] + TAG [cytosol] => LCFA(-) [cytosol] + H+ [cytosol] + DAG [cytosol]
   catalyst: PNPLA4 [cytosol]
   Reactome R-PFA-8848338, GO:0004806, EC 3.1.1.3
   This event has been computationally inferred from an event that has been demonstrated in another species.The inference is based on the homology mapping from PANTHER. Briefly, reactions for which all involved PhysicalEntities (in input, output and catalyst) have a mapped orthologue/paralogue (for complexes at least 75% of components must have a mapping) are inferred to the other species. High level events are also inferred for these events to allow for easier navigation.More details and caveats of the event inference in Reactome. For details on PANTHER see also: http://www.pantherdb.org/about.jsp
98. 2-acyl LPS is acylated to PS by LPSAT: acyl-CoA [cytosol] + 2-acyl LPS [endoplasmic reticulum membrane] => CoA-SH [cytosol] + PS [endoplasmic reticulum membrane]
   catalyst: Homologues of LPCAT4 [endoplasmic reticulum membrane]
   Reactome R-PFA-1482691, GO:0047144, EC 2.3.1.52
   This event has been computationally inferred from an event that has been demonstrated in another species.The inference is based on the homology mapping from PANTHER. Briefly, reactions for which all involved PhysicalEntities (in input, output and catalyst) have a mapped orthologue/paralogue (for complexes at least 75% of components must have a mapping) are inferred to the other species. High level events are also inferred for these events to allow for easier navigation.More details and caveats of the event inference in Reactome. For details on PANTHER see also: http://www.pantherdb.org/about.jsp
99. PI4P is dephosphorylated to PI by SACM1L at the Golgi membrane: PI4P [Golgi membrane] => PI [Golgi membrane] + Pi [cytosol]
   catalyst: SACM1L [Golgi membrane]
   Reactome R-PFA-1676133, GO:0034596
   This event has been computationally inferred from an event that has been demonstrated in another species.The inference is based on the homology mapping from PANTHER. Briefly, reactions for which all involved PhysicalEntities (in input, output and catalyst) have a mapped orthologue/paralogue (for complexes at least 75% of components must have a mapping) are inferred to the other species. High level events are also inferred for these events to allow for easier navigation.More details and caveats of the event inference in Reactome. For details on PANTHER see also: http://www.pantherdb.org/about.jsp
100. GPX4-2 reduces 18(R)-HpEPE to 18(R)-HEPE: 18(R)-HpEPE [cytosol] + 2 GSH [cytosol] => 18(R)-HEPE [cytosol] + H2O [cytosol] + GSSG [cytosol]
   catalyst: GPX4-2 [cytosol]
   Reactome R-PFA-9018895, GO:0047066, EC 1.11.1.12
   This event has been computationally inferred from an event that has been demonstrated in another species.The inference is based on the homology mapping from PANTHER. Briefly, reactions for which all involved PhysicalEntities (in input, output and catalyst) have a mapped orthologue/paralogue (for complexes at least 75% of components must have a mapping) are inferred to the other species. High level events are also inferred for these events to allow for easier navigation.More details and caveats of the event inference in Reactome. For details on PANTHER see also: http://www.pantherdb.org/about.jsp
101. PLEKHA3,8 bind PI4P, ARF1: Homologues of ARF1 [Golgi membrane] + PLEKHA8 [Golgi membrane] + PI4P [Golgi membrane] => ARF1:PLEKHA3,8:PI4P [Golgi membrane]
   catalyst: PLEKHA8 [Golgi membrane]
   Reactome R-PFA-8870499, GO:0140104
   This event has been computationally inferred from an event that has been demonstrated in another species.The inference is based on the homology mapping from PANTHER. Briefly, reactions for which all involved PhysicalEntities (in input, output and catalyst) have a mapped orthologue/paralogue (for complexes at least 75% of components must have a mapping) are inferred to the other species. High level events are also inferred for these events to allow for easier navigation.More details and caveats of the event inference in Reactome. For details on PANTHER see also: http://www.pantherdb.org/about.jsp
102. SAMD8 transfers phosphatidyl from PE onto C16DH CER: PE [endoplasmic reticulum lumen] + C16DH CER [endoplasmic reticulum lumen] => DAG [endoplasmic reticulum membrane] + CPE [endoplasmic reticulum lumen]
   catalyst: SAMD8 trimer [endoplasmic reticulum membrane]
   Reactome R-PFA-8959462, GO:0002950, EC 2.7.8.48
   This event has been computationally inferred from an event that has been demonstrated in another species.The inference is based on the homology mapping from PANTHER. Briefly, reactions for which all involved PhysicalEntities (in input, output and catalyst) have a mapped orthologue/paralogue (for complexes at least 75% of components must have a mapping) are inferred to the other species. High level events are also inferred for these events to allow for easier navigation.More details and caveats of the event inference in Reactome. For details on PANTHER see also: http://www.pantherdb.org/about.jsp
103. DAG is hydrolyzed to 2-MAG by PNPLA2/3: DAG [endoplasmic reticulum membrane] + H2O [cytosol] => LCFA(-) [endoplasmic reticulum membrane] + 2-MAG [endoplasmic reticulum membrane]
   catalyst: PNPLA2/3 [endoplasmic reticulum membrane]
   Reactome R-PFA-1482811, GO:0004465, EC 3.1.1.34
   This event has been computationally inferred from an event that has been demonstrated in another species.The inference is based on the homology mapping from PANTHER. Briefly, reactions for which all involved PhysicalEntities (in input, output and catalyst) have a mapped orthologue/paralogue (for complexes at least 75% of components must have a mapping) are inferred to the other species. High level events are also inferred for these events to allow for easier navigation.More details and caveats of the event inference in Reactome. For details on PANTHER see also: http://www.pantherdb.org/about.jsp
104. ELOVL3,6,7 elongate PALM-CoA and Mal-CoA to 3OOD-CoA: H+ [cytosol] + PALM-CoA [cytosol] + Mal-CoA [cytosol] => 3OOD-CoA [cytosol] + CoA-SH [cytosol] + CO2 [cytosol]
   catalyst: ELOVL3,6,7 [endoplasmic reticulum membrane]
   Reactome R-PFA-548814, GO:0009922, EC 2.3.1.199
   This event has been computationally inferred from an event that has been demonstrated in another species.The inference is based on the homology mapping from PANTHER. Briefly, reactions for which all involved PhysicalEntities (in input, output and catalyst) have a mapped orthologue/paralogue (for complexes at least 75% of components must have a mapping) are inferred to the other species. High level events are also inferred for these events to allow for easier navigation.More details and caveats of the event inference in Reactome. For details on PANTHER see also: http://www.pantherdb.org/about.jsp
105. OSBP exchanges 25OH-CHOL with PI4P from ER membrane to Golgi membrane: 25OH-CHOL [endoplasmic reticulum membrane] + PI4P [Golgi membrane] => 25OH-CHOL [Golgi membrane] + PI4P [endoplasmic reticulum membrane]
   catalyst: OSBP [cytosol]
   Reactome R-PFA-8868402, GO:0120015
   This event has been computationally inferred from an event that has been demonstrated in another species.The inference is based on the homology mapping from PANTHER. Briefly, reactions for which all involved PhysicalEntities (in input, output and catalyst) have a mapped orthologue/paralogue (for complexes at least 75% of components must have a mapping) are inferred to the other species. High level events are also inferred for these events to allow for easier navigation.More details and caveats of the event inference in Reactome. For details on PANTHER see also: http://www.pantherdb.org/about.jsp
106. PA is converted to CDP-DAG by CDS2: PA [mitochondrial inner membrane] + CTP [mitochondrial matrix] => PPi [mitochondrial matrix] + CDP-DAG [mitochondrial inner membrane]
   catalyst: CDS2 [mitochondrial inner membrane]
   Reactome R-PFA-1483165, GO:0004605, EC 2.7.7.41
   This event has been computationally inferred from an event that has been demonstrated in another species.The inference is based on the homology mapping from PANTHER. Briefly, reactions for which all involved PhysicalEntities (in input, output and catalyst) have a mapped orthologue/paralogue (for complexes at least 75% of components must have a mapping) are inferred to the other species. High level events are also inferred for these events to allow for easier navigation.More details and caveats of the event inference in Reactome. For details on PANTHER see also: http://www.pantherdb.org/about.jsp
107. PA is converted to CDP-DAG by CDS1: PA [endoplasmic reticulum membrane] + CTP [cytosol] => PPi [cytosol] + CDP-DAG [endoplasmic reticulum membrane]
   catalyst: CDS1:Mg2+ [endoplasmic reticulum membrane]
   Reactome R-PFA-1483121, GO:0004605, EC 2.7.7.41
   This event has been computationally inferred from an event that has been demonstrated in another species.The inference is based on the homology mapping from PANTHER. Briefly, reactions for which all involved PhysicalEntities (in input, output and catalyst) have a mapped orthologue/paralogue (for complexes at least 75% of components must have a mapping) are inferred to the other species. High level events are also inferred for these events to allow for easier navigation.More details and caveats of the event inference in Reactome. For details on PANTHER see also: http://www.pantherdb.org/about.jsp
108. DAG is acylated to TAG by DGAT1/2: acyl-CoA [cytosol] + DAG [endoplasmic reticulum membrane] => CoA-SH [cytosol] + TAG [endoplasmic reticulum membrane]
   catalyst: DGAT1 tetramer [endoplasmic reticulum membrane]
   Reactome R-PFA-1482889, GO:0004144, EC 2.3.1.20
   This event has been computationally inferred from an event that has been demonstrated in another species.The inference is based on the homology mapping from PANTHER. Briefly, reactions for which all involved PhysicalEntities (in input, output and catalyst) have a mapped orthologue/paralogue (for complexes at least 75% of components must have a mapping) are inferred to the other species. High level events are also inferred for these events to allow for easier navigation.More details and caveats of the event inference in Reactome. For details on PANTHER see also: http://www.pantherdb.org/about.jsp
109. FDPS dimer transfers IPPP to GPP: GPP [cytosol] + IPPP [cytosol] => FAPP [cytosol] + PPi [cytosol]
   catalyst: holo-FDPS dimer [cytosol]
   Reactome R-PFA-191303, GO:0004337, EC 2.5.1.10
   This event has been computationally inferred from an event that has been demonstrated in another species.The inference is based on the homology mapping from PANTHER. Briefly, reactions for which all involved PhysicalEntities (in input, output and catalyst) have a mapped orthologue/paralogue (for complexes at least 75% of components must have a mapping) are inferred to the other species. High level events are also inferred for these events to allow for easier navigation.More details and caveats of the event inference in Reactome. For details on PANTHER see also: http://www.pantherdb.org/about.jsp
110. PI:PITPNB is transported from the ER membrane to the Golgi membrane: PI:PITPNB [endoplasmic reticulum membrane] => PI:PITPNB [Golgi membrane]
   catalyst: PI:PITPNB [endoplasmic reticulum membrane]
   Reactome R-PFA-1483229, GO:0008526
   This event has been computationally inferred from an event that has been demonstrated in another species.The inference is based on the homology mapping from PANTHER. Briefly, reactions for which all involved PhysicalEntities (in input, output and catalyst) have a mapped orthologue/paralogue (for complexes at least 75% of components must have a mapping) are inferred to the other species. High level events are also inferred for these events to allow for easier navigation.More details and caveats of the event inference in Reactome. For details on PANTHER see also: http://www.pantherdb.org/about.jsp
111. Activation of linoleic acid to linoleoyl-CoA: CoA-SH [endoplasmic reticulum lumen] + ATP [endoplasmic reticulum membrane] + LINA [endoplasmic reticulum lumen] => PPi [endoplasmic reticulum membrane] + LA-CoA [endoplasmic reticulum lumen] + adenosine 5'-monophosphate [endoplasmic reticulum membrane]
   catalyst: ACSL1 [endoplasmic reticulum membrane]
   Reactome R-PFA-2046098, GO:0004467, EC 6.2.1.3
   This event has been computationally inferred from an event that has been demonstrated in another species.The inference is based on the homology mapping from PANTHER. Briefly, reactions for which all involved PhysicalEntities (in input, output and catalyst) have a mapped orthologue/paralogue (for complexes at least 75% of components must have a mapping) are inferred to the other species. High level events are also inferred for these events to allow for easier navigation.More details and caveats of the event inference in Reactome. For details on PANTHER see also: http://www.pantherdb.org/about.jsp
112. Cho is phosphorylated to PCho by CHK dimer: ATP [cytosol] + Cho [cytosol] => ADP [cytosol] + PCho [cytosol]
   catalyst: CHK dimer [cytosol]
   Reactome R-PFA-1483004, GO:0004103, EC 2.7.1.32
   This event has been computationally inferred from an event that has been demonstrated in another species.The inference is based on the homology mapping from PANTHER. Briefly, reactions for which all involved PhysicalEntities (in input, output and catalyst) have a mapped orthologue/paralogue (for complexes at least 75% of components must have a mapping) are inferred to the other species. High level events are also inferred for these events to allow for easier navigation.More details and caveats of the event inference in Reactome. For details on PANTHER see also: http://www.pantherdb.org/about.jsp